Regulon: HTCS_Rgu-1 regulon
Species: Bacteroides eggerthii DSM 20697
Database: RegPrecise 3
Biological process: Rhamnogalacturonides utilization
Effector: Rhamogalacturonate oligosaccharides; Galacturonate oligosaccharides
Regulator family: [Other]
Regulator locus tag: BACEGG_00867
Regulog: HTCS_Rgu-1 - Bacteroidaceae
Regulator type: Transcription factor
Regulation mode: activator
Size: 6 genes in 3 operons
Method: comparative genomics reconstruction; positions are relative to the first gene's start codon

Regulated operons:
- susC_Rgu-1-susD_Rgu-1-BT4112. Site: CAAAAAGTACCA-(9)-CAAAAATTACAC at -127 (score 9.3). Genes: susC_Rgu-1 (BACEGG_00870): TonB-dependent outer membrane transporter of rhamnogalacturonan oligosaccharides; susD_Rgu-1 (BACEGG_00869): Outer membrane polysaccharide binding protein for rhamnogalacturonan oligomers; BT4112 (BACEGG_00868): Predicted pectin lyase.
- rhiN-rgaE. Site: CAAAAAATGCAC-(9)-CAAAAAATGCAC at -107 (score 9.7). Genes: rhiN (BACEGG_00863): Rhamnogalacturonyl hydrolase (EC 3.2.1.172); rgaE (BACEGG_00864): Rhamnogalacturonan acetylesterase (EC 3.1.1.86).
- pehX1. Site: CAAAAAATACAC-(9)-CAATTAGTACAC at -272 (score 9.2). Genes: pehX1 (BACEGG_00876): Polygalacturonase (EC 3.2.1.15 ).
